Network: Dopamine-DRD-GNAI/O signaling pathway
KEGG network element N01898, Homo sapiens
Type: Reference

[Definition]
Dopamine -> DRD -> (GNAI,GNAO) -| ADCY5

[Steps]
Step 1: Dopamine activates DRD (DRD2, DRD3, DRD4).
Step 2: DRD activates (GNAI,GNAO) (((GNAI1, GNAI2, GNAI3), GNAO1)).
Step 3: (GNAI,GNAO) inhibits ADCY5.

[Metabolites]
Dopamine (C03758)

[Genes]
DRD2; dopamine receptor D2 (GeneID 1813)
DRD3; dopamine receptor D3 (GeneID 1814)
DRD4; dopamine receptor D4 (GeneID 1815)
GNAI1; G protein subunit alpha i1 (GeneID 2770)
GNAI2; G protein subunit alpha i2 (GeneID 2771)
GNAI3; G protein subunit alpha i3 (GeneID 2773)
GNAO1; G protein subunit alpha o1 (GeneID 2775)
ADCY5; adenylate cyclase 5 (GeneID 111)

[Network maps]
Neuroactive ligand signaling (nt06544)

[Pathways]
Dopaminergic synapse (hsa04728)
Neuroactive ligand signaling (hsa04082)

[References]
Channer B et al. Dopamine, Immunity, and Disease. Pharmacol Rev 75:62-158 (2023) doi:10.1124/pharmrev.122.000618
Klein MO et al. Dopamine: Functions, Signaling, and Association with Neurological Diseases. Cell Mol Neurobiol 39:31-59 (2019) doi:10.1007/s10571-018-0632-3
